Curated chemical-gene interactions, Comparative Toxicogenomics Database
Organism: Rattus norvegicus

The compound results in increased expression of mRNA:
- Mt1a (PMID 8128501)

The compound results in decreased phosphorylation of protein:
- Myl9 (PMID 17272349)

The compound results in decreased activity of protein:
- Nos3 (PMID 1374468)

Interactions in context:
- the compound inhibits the reaction [NGF protein results in increased uptake of Calcium] (PMID 1374475)

Effects on cell and tissue processes:
- the compound results in decreased P-type calcium transporter activity, in Synaptosomes (PMID 9826030)
- the compound inhibits the reaction [Norepinephrine results in increased vasoconstriction], in Kidney (PMID 3080585)

Compound: calmidazolium (MeSH C031938)
